Relations of Homo sapiens TRIM73 in Comparative Toxicogenomics Database, through Pathway Commons
Gene-to-gene relations here were derived automatically, often by joining two papers through a shared chemical. They need not mean that one gene acts on the other.

TRIM73 has its expression controlled by NOG [PMID 27188386].
TRIM73 is affected by 3,4-dichloroaniline [PMID 24172598]; Licochalcone B [PMID 33647349]; aristolochic acid A [PMID 33212167]; atrazine [PMID 22378314]; benzo[a]pyrene [PMID 32234424]; diuron [PMID 24172598]; dorsomorphin [PMID 27188386]; p-chloromercuribenzoic acid [PMID 26272509, 27188386]; sunitinib [PMID 31533062]; valproic acid [PMID 23179753, 26272509, 27188386, 28001369, 29154799]; vorinostat [PMID 27188386].